NSL1: pathway-derived functional interactions
Reactome functional interaction network. Organism: Homo sapiens.

- NSL1 is acted on by [catalysis, same complex, shared input] PLK1.
- NSL1 is acted on by [catalysis] CCNB1, CCNB2, CDK1, ESPL1.
- NSL1 is functionally linked, without direction, to [same complex, same reaction, shared input] CDC42, DIAPH2.
- NSL1 is functionally linked, without direction, to [same complex, shared input] AHCTF1, AURKB, B9D2, BIRC5, BUB1, BUB1B, BUB3, CDC20, CDCA5, CDCA8, CENPA, CENPC, CENPE, CENPF, CENPH, CENPI, CENPK, CENPL, CENPM, CENPN, CENPO, CENPP, CENPQ, CENPS, CENPT, CENPU, CKAP5, CLASP1, CLASP2, CLIP1, DSN1, DYNC1H1, DYNC1I1, DYNC1I2, DYNC1LI1, DYNC1LI2, DYNLL1, DYNLL2, EML4, ERCC6L, INCENP, ITGB3BP, KIF18A, KIF2A, KIF2B, KIF2C, KNL1, KNTC1, MAD1L1, MAD2L1, MAPRE1, MIS12, NDC80, NDE1, NDEL1, NUDC, NUF2, NUP107, NUP133, NUP160, NUP37, NUP43, NUP85, NUP98, PAFAH1B1, PDS5A, PDS5B, PMF1, PPP1CC, RAD21, RANBP2, RANGAP1, RCC2, RPS27, SEC13, SEH1L, SGO1, SGO2, SKA1, SKA2, SMC1A, SMC3, SPC24, SPC25, SPDL1, STAG1, STAG2, TAOK1, WAPL, XPO1, ZW10, ZWILCH, ZWINT.